Pathway figure: AHR signaling
Paper: The role of aryl hydrocarbon receptor in the occurrence and development of periodontitis. Lingzhi Wu, et al. Front Immunol. 2024;15(NA). PMC11580016, F1
Possible Homo sapiens genes, matched automatically to the figure's text: AHR, SRC, ARNT, AHRR, CYP1B1

Caption: Mechanisms of AHR signaling. In its basal state, AHR associates with HSP90, p23, XAP2 (ARA9/AIP), and SRC to maintain its cytoplasmic localization. Upon ligand binding, AHR undergoes a conformational alteration and translocates into the nucleus. It dissociates from this complex and subsequently forms a heterodimer with the AHR nuclear translocation protein (ARNT). This AHR-ARNT heterodimer translocates to the nucleus, where it regulates the expression of downstream target genes by binding to xenobiotic response elements (XREs). Target genes include cytochrome P450 family 1 subfamily A member 1 (CYP1A1), CYP1B1, and AHR repressor (AHRR), among others involved in various signaling pathways. The AHRR, in turn, modulates AHR activity through a negative feedback mechanism. Created in BioRender. qwe, s. (2024) BioRender.com/z56o095
